# References for The γ-Secretase (γ-Secretase) Family (TC 4.G.1)

Aguayo-Ortiz, R. and L. Dominguez. (2019). APH-1A Component of γ-Secretase Forms an Internal Water and Ion-Containing Cavity. ACS Chem Neurosci 10: 2931-2938.
Aguayo-Ortiz, R., , J.E. Straub, , and L. Dominguez,. (2018). Influence of membrane lipid composition on the structure and activity of γ-secretase. Phys Chem Chem Phys 20: 27294-27304.
Bolduc, D.M., D.R. Montagna, Y. Gu, D.J. Selkoe, and M.S. Wolfe. (2015). Nicastrin functions to sterically hinder γ-secretase-substrate interactions driven by substrate transmembrane domain. Proc. Natl. Acad. Sci. USA. [Epub: Ahead of Print]
Cai, T., K. Morishima, S. Takagi-Niidome, A. Tominaga, and T. Tomita. (2019). Conformational dynamics of transmembrane domain 3 of presenilin 1 is associated with the trimming activity of γ-secretase. J. Neurosci. [Epub: Ahead of Print]
Crite, M. and D. DiMaio. (2022). Human Papillomavirus L2 Capsid Protein Stabilizes γ-Secretase during Viral Infection. Viruses 14:.
Crystal, A.S., V.A. Morais, R.R. Fortna, D. Carlin, T.C. Pierson, C.A. Wilson, V.M. Lee, and R.W. Doms. (2004). Presenilin modulates Pen-2 levels posttranslationally by protecting it from proteasomal degradation. Biochemistry 43: 3555-3563.
Hua, Z., R. Watanabe, T. Fukunaga, Y. Matsui, M. Matsuoka, S. Yamaguchi, S.Y. Tanabe, M. Yamamoto, K. Tamura-Kawakami, J. Takagi, M. Kajita, E. Futai, and K. Shirakabe. (2024). C-terminal amino acids in the type I transmembrane domain of L-type lectin VIP36 affect γ-secretase susceptibility. Biochem. Biophys. Res. Commun. 696: 149504.
Inoue, T., P. Zhang, W. Zhang, K. Goodner-Bingham, A. Dupzyk, D. DiMaio, and B. Tsai. (2018). γ-Secretase promotes membrane insertion of the human papillomavirus L2 capsid protein during virus infection. J. Cell Biol. 217: 3545-3559.
Kaether, C., J. Scheuermann, M. Fassler, S. Zilow, K. Shirotani, C. Valkova, B. Novak, S. Kacmar, H. Steiner, and C. Haass. (2007). Endoplasmic reticulum retention of the γ-secretase complex component Pen2 by Rer1. EMBO Rep 8: 743-748.
Lazarov, V.K., P.C. Fraering, W. Ye, M.S. Wolfe, D.J. Selkoe, and H. Li. (2006). Electron microscopic structure of purified, active γ-secretase reveals an aqueous intramembrane chamber and two pores. Proc. Natl. Acad. Sci. USA 103: 6889-6894.
Mondal, A., S. Bose, S. Banerjee, and D. Pal. (2021). Role of γ-Secretase Inhibitors for the Treatment of Diverse Disease Conditions through Inhibition of Notch Signaling Pathway. Curr Drug Targets. [Epub: Ahead of Print]
Sanders, C.R. and J.M. Hutchison. (2018). Membrane properties that shape the evolution of membrane enzymes. Curr. Opin. Struct. Biol. 51: 80-91. [Epub: Ahead of Print]
Sato, C., S. Takagi, T. Tomita, and T. Iwatsubo. (2008). The C-terminal PAL motif and transmembrane domain 9 of presenilin 1 are involved in the formation of the catalytic pore of the γ-secretase. J. Neurosci. 28: 6264-6271.
Song, C., J. Zhang, C. Xu, M. Gao, N. Li, and Q. Geng. (2023). The critical role of γ-secretase and its inhibitors in cancer and cancer therapeutics. Int J Biol Sci 19: 5089-5103.
Takeo K., Watanabe N., Tomita T. and Iwatsubo T. (2012). Contribution of the gamma-secretase subunits to the formation of catalytic pore of presenilin 1 protein. J Biol Chem. 287(31):25834-43.
Takeo, Y., M. Crite, and D. DiMaio. (2024). γ-secretase facilitates retromer-mediated retrograde transport. bioRxiv.
Teranishi, Y., M. Inoue, N.G. Yamamoto, T. Kihara, B. Wiehager, T. Ishikawa, B. Winblad, S. Schedin-Weiss, S. Frykman, and L.O. Tjernberg. (2015). Proton myo-inositol cotransporter is a novel γ-secretase associated protein that regulates Aβ production without affecting Notch cleavage. FEBS J. 282: 3438-3451.
Wolfe, M.S. (2019). Substrate recognition and processing by γ-secretase. Biochim. Biophys. Acta. Biomembr. [Epub: Ahead of Print]
Yang, G., R. Zhou, Q. Zhou, X. Guo, C. Yan, M. Ke, J. Lei, and Y. Shi. (2019). Structural basis of Notch recognition by human γ-secretase. Nature 565: 192-197.
Zhou, R., G. Yang, X. Guo, Q. Zhou, J. Lei, and Y. Shi. (2019). Recognition of the amyloid precursor protein by human γ-secretase. Science 363:.
Zhou, S., H. Zhou, P.J. Walian, and B.K. Jap. (2005). CD147 is a regulatory subunit of the γ-secretase complex in Alzheimer''s disease amyloid β-peptide production. Proc. Natl. Acad. Sci. USA 102: 7499-7504.